iAPECO1_1312: Transport, Inner Membrane (part 1 of 2)
Organism: Escherichia coli APEC O1
325 reactions and 233 genes.

reaction | equation | compartment | EC | gene rule | PMID
1,2 diacylglycerol transport via flipping (periplasm to cytoplasm, n-C12:0) | 1,2-Diacyl-sn-glycerol (didodecanoyl, n-C12:0) [periplasm] → 1,2-Diacyl-sn-glycerol (didodecanoyl, n-C12:0) [cytosol] | several | - | - | -
3-hydroxypropionate transport via proton symport (periplasm) | 3-Hydroxypropanoate [cytosol] + H+ [cytosol] → 3-Hydroxypropanoate [periplasm] + H+ [periplasm] | several | - | - | -
1,2 diacylglycerol transport via flipping (periplasm to cytoplasm, n-C14:0) | 1,2-Diacyl-sn-glycerol (ditetradecanoyl, n-C14:0) [periplasm] → 1,2-Diacyl-sn-glycerol (ditetradecanoyl, n-C14:0) [cytosol] | several | - | - | -
1,2 diacylglycerol transport via flipping (periplasm to cytoplasm, n-C14:1) | 1,2-Diacyl-sn-glycerol (ditetradec-7-enoyl, n-C14:1) [periplasm] → 1,2-Diacyl-sn-glycerol (ditetradec-7-enoyl, n-C14:1) [cytosol] | several | - | - | -
1,2 diacylglycerol transport via flipping (periplasm to cytoplasm, n-C16:0) | 1,2-Diacyl-sn-glycerol (dihexadecanoyl, n-C16:0) [periplasm] → 1,2-Diacyl-sn-glycerol (dihexadecanoyl, n-C16:0) [cytosol] | several | - | - | -
1,2 diacylglycerol transport via flipping (periplasm to cytoplasm, n-C16:1) | 1,2-Diacyl-sn-glycerol (dihexadec-9-enoyl, n-C16:1) [periplasm] → 1,2-Diacyl-sn-glycerol (dihexadec-9-enoyl, n-C16:1) [cytosol] | several | - | - | -
1,2 diacylglycerol transport via flipping (periplasm to cytoplasm, n-C18:0) | 1,2-Diacyl-sn-glycerol (dioctadecanoyl, n-C18:0) [periplasm] → 1,2-Diacyl-sn-glycerol (dioctadecanoyl, n-C18:0) [cytosol] | several | - | - | -
1,2 diacylglycerol transport via flipping (periplasm to cytoplasm, n-C18:1) | 1,2-Diacyl-sn-glycerol (dioctadec-11-enoyl, n-C18:1) [periplasm] → 1,2-Diacyl-sn-glycerol (dioctadec-11-enoyl, n-C18:1) [cytosol] | several | - | - | -
(R)-Propane-1,2-diol facilitated transport (periplasm) | (R)-Propane-1,2-diol [periplasm] ⇌ (R)-Propane-1,2-diol [cytosol] | several | - | - | -
(S)-Propane-1,2-diol facilitated transport (periplasm) | (S)-Propane-1,2-diol [periplasm] ⇌ (S)-Propane-1,2-diol [cytosol] | several | - | - | -
2,3-diaminopropionate transport in via proton symport | 2,3-diaminopropionate [periplasm] + H+ [periplasm] → 2,3-diaminopropionate [cytosol] + H+ [cytosol] | several | - | - | -
2-Acyl-sn-glycero-3-phosphoethanolamine (n-C14:0) transporter via facilitated diffusion (periplasm) | 2-Acyl-sn-glycero-3-phosphoethanolamine (n-C14:0) [periplasm] → 2-Acyl-sn-glycero-3-phosphoethanolamine (n-C14:0) [cytosol] | several | - | APECO1_RS16220 | -
2-Acyl-sn-glycero-3-phosphoethanolamine (n-C14:1) transporter via facilitated diffusion (periplasm) | 2-Acyl-sn-glycero-3-phosphoethanolamine (n-C14:1) [periplasm] → 2-Acyl-sn-glycero-3-phosphoethanolamine (n-C14:1) [cytosol] | several | - | APECO1_RS16220 | -
2-Acyl-sn-glycero-3-phosphoethanolamine (n-C16:0) transporter via facilitated diffusion (periplasm) | 2-Acyl-sn-glycero-3-phosphoethanolamine (n-C16:0) [periplasm] → 2-Acyl-sn-glycero-3-phosphoethanolamine (n-C16:0) [cytosol] | several | - | APECO1_RS16220 | -
2-Acyl-sn-glycero-3-phosphoethanolamine (n-C16:1) transporter via facilitated diffusion (periplasm) | 2-Acyl-sn-glycero-3-phosphoethanolamine (n-C16:1) [periplasm] → 2-Acyl-sn-glycero-3-phosphoethanolamine (n-C16:1) [cytosol] | several | - | APECO1_RS16220 | -
2-Acyl-sn-glycero-3-phosphoethanolamine (n-C18:0) transporter via facilitated diffusion (periplasm) | 2-Acyl-sn-glycero-3-phosphoethanolamine (n-C18:0) [periplasm] → 2-Acyl-sn-glycero-3-phosphoethanolamine (n-C18:0) [cytosol] | several | - | APECO1_RS16220 | -
1,4-alpha-D-glucan transport via ABC system (periplasm) | 1,4-alpha-D-glucan [periplasm] + ATP [cytosol] + H2O [cytosol] → 1,4-alpha-D-glucan [cytosol] + ADP [cytosol] + H+ [cytosol] + Phosphate [cytosol] | several | - | APECO1_RS23030 and malF and malG and APECO1_RS23040 | -
2-Acyl-sn-glycero-3-phosphoethanolamine (n-C18:1) transporter via facilitated diffusion (periplasm) | 2-Acyl-sn-glycero-3-phosphoethanolamine (n-C18:1) [periplasm] → 2-Acyl-sn-glycero-3-phosphoethanolamine (n-C18:1) [cytosol] | several | - | APECO1_RS16220 | -
2-Acyl-sn-glycero-3-phosphoglycerol (n-C12:0) transporter via facilitated diffusion (periplasm) | 2-Acyl-sn-glycero-3-phosphoglycerol (n-C12:0) [periplasm] → 2-Acyl-sn-glycero-3-phosphoglycerol (n-C12:0) [cytosol] | several | - | APECO1_RS16220 | -
2-Acyl-sn-glycero-3-phosphoglycerol (n-C14:0) transporter via facilitated diffusion (periplasm) | 2-Acyl-sn-glycero-3-phosphoglycerol (n-C14:0) [periplasm] → 2-Acyl-sn-glycero-3-phosphoglycerol (n-C14:0) [cytosol] | several | - | APECO1_RS16220 | -
2-Acyl-sn-glycero-3-phosphatidate (n-C12:0) transporter via facilitated diffusion (periplasm) | 2-dodecanoyl-sn-glycerol 3-phosphate [periplasm] → 2-dodecanoyl-sn-glycerol 3-phosphate [cytosol] | several | - | APECO1_RS16220 | -
2-Acyl-sn-glycero-3-phosphatidate (n-C14:0) transporter via facilitated diffusion (periplasm) | 2-tetradecanoyl-sn-glycerol 3-phosphate [periplasm] → 2-tetradecanoyl-sn-glycerol 3-phosphate [cytosol] | several | - | APECO1_RS16220 | -
2-Acyl-sn-glycero-3-phosphatidate (n-C14:1) transporter via facilitated diffusion (periplasm) | 2-tetradec-7-enoyl-sn-glycerol 3-phosphate [periplasm] → 2-tetradec-7-enoyl-sn-glycerol 3-phosphate [cytosol] | several | - | APECO1_RS16220 | -
2-Acyl-sn-glycero-3-phosphatidate (n-C16:0) transporter via facilitated diffusion (periplasm) | 2-hexadecanoyl-sn-glycerol 3-phosphate [periplasm] → 2-hexadecanoyl-sn-glycerol 3-phosphate [cytosol] | several | - | APECO1_RS16220 | -
2-Acyl-sn-glycero-3-phosphatidate (n-C16:1) transporter via facilitated diffusion (periplasm) | 2-hexadec-9-enoyl-sn-glycerol 3-phosphate [periplasm] → 2-hexadec-9-enoyl-sn-glycerol 3-phosphate [cytosol] | several | - | APECO1_RS16220 | -
2-Acyl-sn-glycero-3-phosphatidate (n-C18:0) transporter via facilitated diffusion (periplasm) | 2-octadecanoyl-sn-glycerol 3-phosphate [periplasm] → 2-octadecanoyl-sn-glycerol 3-phosphate [cytosol] | several | - | APECO1_RS16220 | -
2-Acyl-sn-glycero-3-phosphatidate (n-C18:1) transporter via facilitated diffusion (periplasm) | 2-octadec-11-enoyl-sn-glycerol 3-phosphate [periplasm] → 2-octadec-11-enoyl-sn-glycerol 3-phosphate [cytosol] | several | - | APECO1_RS16220 | -
2-Acyl-sn-glycero-3-phosphoethanolamine (n-C12:0) transporter via facilitated diffusion (periplasm) | 2-Acyl-sn-glycero-3-phosphoethanolamine (n-C12:0) [periplasm] → 2-Acyl-sn-glycero-3-phosphoethanolamine (n-C12:0) [cytosol] | several | - | APECO1_RS16220 | -
5-Methylthio-D-ribose transport via proton symport (periplasm) | 5-Methylthio-D-ribose [cytosol] + H+ [cytosol] → 5-Methylthio-D-ribose [periplasm] + H+ [periplasm] | several | - | - | -
5-Dehydro-D-gluconate transport via proton symport, reversible (periplasm) | 5-Dehydro-D-gluconate [periplasm] + H+ [periplasm] ⇌ 5-Dehydro-D-gluconate [cytosol] + H+ [cytosol] | several | - | APECO1_RS24750 | -
Acetaldehyde reversible transport (periplasm) | Acetaldehyde [periplasm] ⇌ Acetaldehyde [cytosol] | several | - | none (spontaneous) | -
Acetoacetate transport via proton symport  (periplasm) | Acetoacetate [periplasm] + H+ [periplasm] ⇌ Acetoacetate [cytosol] + H+ [cytosol] | several | - | APECO1_RS12410 | -
N-Acetyl-D-glucosamine transport via PEP:Pyr PTS  (periplasm) | N-Acetyl-D-glucosamine [periplasm] + Phosphoenolpyruvate [cytosol] → N-Acetyl-D-glucosamine 6-phosphate [cytosol] + Pyruvate [cytosol] | several | - | (APECO1_RS13610 and APECO1_RS05555 and ptsH and APECO1_RS13605) or (APECO1_RS03250 and ptsH and APECO1_RS13605) | -
Pyruvate reversible transport via proton symport (periplasm) | H+ [periplasm] + Pyruvate [periplasm] ⇌ H+ [cytosol] + Pyruvate [cytosol] | several | - | - | -
Acetate reversible transport via proton symport (periplasm) | Acetate [periplasm] + H+ [periplasm] ⇌ Acetate [cytosol] + H+ [cytosol] | several | - | - | -
N-acetyl-D-mannosamine transport via PTS  (periplasm) | N-Acetyl-D-mannosamine [periplasm] + Phosphoenolpyruvate [cytosol] → N-Acetyl-D-mannosamine 6-phosphate [cytosol] + Pyruvate [cytosol] | several | - | APECO1_RS09720 and APECO1_RS09725 and APECO1_RS09730 and ptsH and APECO1_RS13605 | -
N-acetylmuramate transport via PEP:Pyr PTS (periplasm) | N-Acetylmuramate [periplasm] + Phosphoenolpyruvate [cytosol] → N-acetylmuramate 6-phosphate [cytosol] + Pyruvate [cytosol] | several | - | APECO1_RS13610 and APECO1_RS13660 and ptsH and APECO1_RS13605 | -
Na+/Acetate symport (periplasm) | Acetate [periplasm] + Sodium [periplasm] → Acetate [cytosol] + Sodium [cytosol] | several | - | APECO1_RS23275 | -
N-acetylneuraminate proton symport (periplasm) | N-Acetylneuraminate [periplasm] + H+ [periplasm] → N-Acetylneuraminate [cytosol] + H+ [cytosol] | several | - | APECO1_RS18535 | -
O-Acetyl-L-serine export via facilitated transport | O-Acetyl-L-serine [cytosol] → O-Acetyl-L-serine [periplasm] | several | - | APECO1_RS14575 or APECO1_RS08435 | -
Adenine transport via proton symport (reversible) (periplasm) | Adenine [periplasm] + H+ [periplasm] ⇌ Adenine [cytosol] + H+ [cytosol] | several | - | APECO1_RS20865 or APECO1_RS20975 | -
Adenosine transport in via proton symport (periplasm) | Adenosine [periplasm] + H+ [periplasm] ⇌ Adenosine [cytosol] + H+ [cytosol] | several | - | APECO1_RS13550 | -
Adenosine transport in via proton symport (periplasm) | Adenosine [periplasm] + H+ [periplasm] → Adenosine [cytosol] + H+ [cytosol] | several | - | APECO1_RS16790 or APECO1_RS13485 | -
Adenosylcobalamin transport via ABC system (periplasm) | Adenosylcobalamin [periplasm] + ATP [cytosol] + H2O [cytosol] → Adenosylcobalamin [cytosol] + ADP [cytosol] + H+ [cytosol] + Phosphate [cytosol] | several | - | APECO1_RS09185 and APECO1_RS09175 and APECO1_RS00850 | -
L-alanine transport in via proton symport (periplasm) | L-Alanine [periplasm] + H+ [periplasm] ⇌ L-Alanine [cytosol] + H+ [cytosol] | several | - | - | -
2-oxoglutarate reversible transport via symport (periplasm) | 2-Oxoglutarate [periplasm] + H+ [periplasm] ⇌ 2-Oxoglutarate [cytosol] + H+ [cytosol] | several | - | APECO1_RS14625 | -
D-alanyl-D-alanine (DalaDala) transport via ABC system (periplasm) | D-Alanyl-D-alanine [periplasm] + ATP [cytosol] + H2O [cytosol] → ADP [cytosol] + D-Alanyl-D-alanine [cytosol] + H+ [cytosol] + Phosphate [cytosol] | several | - | APECO1_RS20330 and APECO1_RS20320 and APECO1_RS20315 and APECO1_RS20310 and APECO1_RS20305 | -
L-alanine transport via ABC system (periplasm) | L-Alanine [periplasm] + ATP [cytosol] + H2O [cytosol] → ADP [cytosol] + L-Alanine [cytosol] + H+ [cytosol] + Phosphate [cytosol] | several | - | livF and APECO1_RS19770 and APECO1_RS19780 and APECO1_RS19800 and APECO1_RS19775 | -
L-alanine transport in via proton symport (periplasm) | L-Alanine [periplasm] + H+ [periplasm] → L-Alanine [cytosol] + H+ [cytosol] | several | - | APECO1_RS24485 | -
L-alanine transport in via sodium symport (periplasm) | L-Alanine [periplasm] + Sodium [periplasm] → L-Alanine [cytosol] + Sodium [cytosol] | several | - | APECO1_RS00040 | -
Arbutin transport via PEP:Pyr PTS (periplasm) | Arbutin [periplasm] + Phosphoenolpyruvate [cytosol] → Arbutin 6-phosphate [cytosol] + Pyruvate [cytosol] | several | - | (APECO1_RS21250 and ptsH and APECO1_RS13605) or (APECO1_RS15450 and ptsH and APECO1_RS13605) | -
Allantoin transport in via proton symport (periplasm) | Allantoin [periplasm] + H+ [periplasm] ⇌ Allantoin [cytosol] + H+ [cytosol] | several | - | APECO1_RS02595 | -
D-allose transport via ABC system (periplasm) | D-Allose [periplasm] + ATP [cytosol] + H2O [cytosol] → ADP [cytosol] + D-Allose [cytosol] + H+ [cytosol] + Phosphate [cytosol] | several | - | APECO1_RS23415 and APECO1_RS23420 and APECO1_RS23405 | -
L-asparagine transport via ABC system (periplasm) | L-Asparagine [periplasm] + ATP [cytosol] + H2O [cytosol] → ADP [cytosol] + L-Asparagine [cytosol] + H+ [cytosol] + Phosphate [cytosol] | several | - | - | -
L-asparagine reversible transport via proton symport (periplasm) | L-Asparagine [periplasm] + H+ [periplasm] ⇌ L-Asparagine [cytosol] + H+ [cytosol] | several | - | APECO1_RS08060 | -
Aerobactin transport via ABC system (periplasm) | Aerobactin [periplasm] + ATP [cytosol] + H2O [cytosol] → ADP [cytosol] + Aerobactin [cytosol] + H+ [cytosol] + Phosphate [cytosol] | several | - | APECO1_RS00825 and APECO1_RS00815 and APECO1_RS00820 | -
L-aspartate transport in via proton symport (periplasm) | L-Aspartate [periplasm] + H+ [periplasm] ⇌ L-Aspartate [cytosol] + H+ [cytosol] | several | - | - | -
Biotin transport via proton symport (periplasm) | Biotin [periplasm] + H+ [periplasm] → Biotin [cytosol] + H+ [cytosol] | several | - | - | -
Beta-alanine transport in via proton symport (periplasm) | Beta-Alanine [periplasm] + H+ [periplasm] → Beta-Alanine [cytosol] + H+ [cytosol] | several | - | APECO1_RS24485 | -
L-ascorbate transport via PEP:Pyr PTS (periplasm) | L-Ascorbate [periplasm] + Phosphoenolpyruvate [cytosol] → L-ascorbate-6-phosphate [cytosol] + Pyruvate [cytosol] | several | - | ptsH and APECO1_RS13605 and ulaC and ulaB and APECO1_RS24370 | -
Butyrate transport via proton symport, reversible (periplasm) | Butyrate (n-C4:0) [periplasm] + H+ [periplasm] ⇌ Butyrate (n-C4:0) [cytosol] + H+ [cytosol] | several | - | APECO1_RS12410 | -
Chitobiose transport via PEP:Pyr PTS (periplasm) | N,N'-diacetylchitobiose [periplasm] + Phosphoenolpyruvate [cytosol] → Diacetylchitobiose-6-phosphate [cytosol] + Pyruvate [cytosol] | several | - | APECO1_RS13605 | -
L-Cysteinylglycine (Cys-Gly) transport via ABC system (periplasm) | ATP [cytosol] + Cys Gly [periplasm] + H2O [cytosol] → ADP [cytosol] + Cys Gly [cytosol] + H+ [cytosol] + Phosphate [cytosol] | several | - | APECO1_RS20330 and APECO1_RS20320 and APECO1_RS20315 and APECO1_RS20310 and APECO1_RS20305 | -
Aspartate transport via proton symport (2 H) (periplasm) | L-Aspartate [periplasm] + 2 H+ [periplasm] → L-Aspartate [cytosol] + 2 H+ [cytosol] | several | - | APECO1_RS20220 | -
L-asparate transport via proton symport (3 H) (periplasm) | L-Aspartate [periplasm] + 3 H+ [periplasm] → L-Aspartate [cytosol] + 3 H+ [cytosol] | several | - | APECO1_RS24085 or APECO1_RS23595 | -
L-aspartate transport via ABC system (periplasm) | L-Aspartate [periplasm] + ATP [cytosol] + H2O [cytosol] → ADP [cytosol] + L-Aspartate [cytosol] + H+ [cytosol] + Phosphate [cytosol] | several | 3.6.3.21 | APECO1_RS03150 and APECO1_RS03145 and APECO1_RS03140 and artP | -
L-aspartate transport in via proton symport (periplasm) | L-Aspartate [periplasm] + H+ [periplasm] → L-Aspartate [cytosol] + H+ [cytosol] | several | - | APECO1_RS23325 | -
Cobinamide transport via ABC system (uptake, periplasm) | ATP [cytosol] + Cobinamide [periplasm] + H2O [cytosol] → ADP [cytosol] + Cobinamide [cytosol] + H+ [cytosol] + Phosphate [cytosol] | several | 3.6.3.33 | APECO1_RS09185 and APECO1_RS09175 and APECO1_RS00850 | -
Cob(1)alamin transport via ABC system (periplasm) | ATP [cytosol] + Cob(I)alamin [periplasm] + H2O [cytosol] → ADP [cytosol] + Cob(I)alamin [cytosol] + H+ [cytosol] + Phosphate [cytosol] | several | 3.6.3.33 | APECO1_RS09185 and APECO1_RS09175 and APECO1_RS00850 | -
Butanesulfonate transport via ABC system (periplasm) | ATP [cytosol] + Butanesulfonate [periplasm] + H2O [cytosol] → ADP [cytosol] + Butanesulfonate [cytosol] + H+ [cytosol] + Phosphate [cytosol] | several | - | (APECO1_RS04795 and APECO1_RS04780 and ssuC) or (APECO1_RS01875 and tauB and APECO1_RS01885) | -
D-cysteine uptake via ABC system (periplasm) | ATP [cytosol] + D-Cysteine [periplasm] + H2O [cytosol] → ADP [cytosol] + D-Cysteine [cytosol] + H+ [cytosol] + Phosphate [cytosol] | several | - | - | -
L-carnitine outward transport (H+ antiport) | L-Carnitine [periplasm] + H+ [periplasm] ⇌ L-Carnitine [cytosol] + H+ [cytosol] | several | - | APECO1_RS23530 | -
Cytidine transport in via proton symport (periplasm) | Cytidine [periplasm] + H+ [periplasm] → Cytidine [cytosol] + H+ [cytosol] | several | - | APECO1_RS13485 or APECO1_RS16790 | -
Cytidine transport in via proton symport (periplasm) | Cytidine [periplasm] + H+ [periplasm] ⇌ Cytidine [cytosol] + H+ [cytosol] | several | - | APECO1_RS13550 | -
Choline transport via proton symport (periplasm) | Choline [periplasm] + H+ [periplasm] → Choline [cytosol] + H+ [cytosol] | several | - | APECO1_RS01680 | -
Choline transport via ABC system (periplasm) | ATP [cytosol] + Choline [periplasm] + H2O [cytosol] → ADP [cytosol] + Choline [cytosol] + H+ [cytosol] + Phosphate [cytosol] | several | - | APECO1_RS11910 and APECO1_RS11915 and APECO1_RS11920 and APECO1_RS11925 | -
Cronobetaine outward transport (H+ antiport) | Crotonobetaine [periplasm] + H+ [periplasm] ⇌ Crotonobetaine [cytosol] + H+ [cytosol] | several | - | APECO1_RS23530 | -
Carnitine/butyrobetaine antiporter (periplasm) | L-Carnitine [periplasm] + Gamma-butyrobetaine [cytosol] → L-Carnitine [cytosol] + Gamma-butyrobetaine [periplasm] | several | - | APECO1_RS00230 | -
M-diaminopimelic acid ABC transport (periplasm) | Meso-2,6-Diaminoheptanedioate [periplasm] + ATP [cytosol] + H2O [cytosol] → Meso-2,6-Diaminoheptanedioate [cytosol] + ADP [cytosol] + H+ [cytosol] + Phosphate [cytosol] | several | - | - | -
CO2 transporter via diffusion (periplasm) | CO2 [periplasm] ⇌ CO2 [cytosol] | several | - | none (spontaneous) | -
Dihydroxyacetone transport via facilitated diffusion (periplasm) | Dihydroxyacetone [periplasm] ⇌ Dihydroxyacetone [cytosol] | several | - | - | -
L-carnitine transport via ABC system (periplasm) | ATP [cytosol] + L-Carnitine [periplasm] + H2O [cytosol] → ADP [cytosol] + L-Carnitine [cytosol] + H+ [cytosol] + Phosphate [cytosol] | several | - | APECO1_RS15245 and APECO1_RS15250 and APECO1_RS15255 | -
Crotonobetaine transport via ABC system (periplasm) | ATP [cytosol] + Crotonobetaine [periplasm] + H2O [cytosol] → ADP [cytosol] + Crotonobetaine [cytosol] + H+ [cytosol] + Phosphate [cytosol] | several | - | APECO1_RS15245 and APECO1_RS15250 and APECO1_RS15255 | -
Cytosine transport in via proton symport (periplasm) | Cytosine [periplasm] + H+ [periplasm] → Cytosine [cytosol] + H+ [cytosol] | several | - | APECO1_RS01805 | -
D-alanine transport in via proton symport (periplasm) | D-Alanine [periplasm] + H+ [periplasm] → D-Alanine [cytosol] + H+ [cytosol] | several | - | APECO1_RS24485 | -
Deoxyadenosine transport in via proton symport (periplasm) | Deoxyadenosine [periplasm] + H+ [periplasm] → Deoxyadenosine [cytosol] + H+ [cytosol] | several | - | APECO1_RS16790 or APECO1_RS13485 | -
Deoxycytidine transport in via proton symport (periplasm) | Deoxycytidine [periplasm] + H+ [periplasm] → Deoxycytidine [cytosol] + H+ [cytosol] | several | - | APECO1_RS13485 or APECO1_RS16790 | -
Deoxyguanosine transport in via proton symport (periplasm) | Deoxyguanosine [periplasm] + H+ [periplasm] → Deoxyguanosine [cytosol] + H+ [cytosol] | several | - | APECO1_RS16790 | -
D-lactate transport via proton symport (periplasm) | H+ [periplasm] + D-Lactate [periplasm] ⇌ H+ [cytosol] + D-Lactate [cytosol] | several | - | APECO1_RS17265 | -
Dimethyl sulfoxide transport via diffusion (periplasm) | Dimethyl sulfoxide [periplasm] ⇌ Dimethyl sulfoxide [cytosol] | several | - | none (spontaneous) | -
Deoxyinosine transport in via proton symport (periplasm) | Deoxyinosine [periplasm] + H+ [periplasm] → Deoxyinosine [cytosol] + H+ [cytosol] | several | - | APECO1_RS16790 | -
D-serine transport in via proton symport (periplasm) | H+ [periplasm] + D-Serine [periplasm] → H+ [cytosol] + D-Serine [cytosol] | several | - | APECO1_RS24485 | -
2-dehydro-3-deoxy-D-gluconate transport via proton symport, reversible (periplasm) | 2-Dehydro-3-deoxy-D-gluconate [periplasm] + H+ [periplasm] ⇌ 2-Dehydro-3-deoxy-D-gluconate [cytosol] + H+ [cytosol] | several | - | APECO1_RS22310 | -
Coprogen transport via ABC system (periplasm) | ATP [cytosol] + Coprogen [periplasm] + H2O [cytosol] → ADP [cytosol] + Coprogen [cytosol] + H+ [cytosol] + Phosphate [cytosol] | several | - | APECO1_RS00825 and APECO1_RS00815 and APECO1_RS00820 | -
Deoxyuridine transport in via proton symport (periplasm) | Deoxyuridine [periplasm] + H+ [periplasm] → Deoxyuridine [cytosol] + H+ [cytosol] | several | - | APECO1_RS16790 or APECO1_RS13485 | -
Ethanolamine transport in via proton symport | Ethanolamine [periplasm] + H+ [periplasm] → Ethanolamine [cytosol] + H+ [cytosol] | several | - | - | -
Ethanol reversible transport via diffusion (periplasm) | Ethanol [periplasm] ⇌ Ethanol [cytosol] | several | - | none (spontaneous) | -
Formaldehyde transport via diffusion (periplasm) | Formaldehyde [periplasm] ⇌ Formaldehyde [cytosol] | several | - | none (spontaneous) | -
Ethanesulfonate transport via ABC system (periplasm) | ATP [cytosol] + Ethanesulfonate [periplasm] + H2O [cytosol] → ADP [cytosol] + Ethanesulfonate [cytosol] + H+ [cytosol] + Phosphate [cytosol] | several | - | APECO1_RS04795 and APECO1_RS04780 and ssuC | -
Fructose-6-phosphate transport via phosphate antiport (periplasm) | D-Fructose 6-phosphate [periplasm] + 2 Phosphate [cytosol] → D-Fructose 6-phosphate [cytosol] + 2 Phosphate [periplasm] | several | - | APECO1_RS20985 | -
Enterochelin transport (secretion) | Enterochelin [cytosol] + H+ [periplasm] → Enterochelin [periplasm] + H+ [cytosol] | several | - | APECO1_RS02875 | -
Fumarate transport via proton symport (2 H) (periplasm) | Fumarate [periplasm] + 2 H+ [periplasm] → Fumarate [cytosol] + 2 H+ [cytosol] | several | - | APECO1_RS20220 | -
Fructose transport via PEP:Pyr PTS (f6p generating) (periplasm) | D-Fructose [periplasm] + Phosphoenolpyruvate [cytosol] → D-Fructose 6-phosphate [cytosol] + Pyruvate [cytosol] | several | - | APECO1_RS09720 and APECO1_RS09725 and APECO1_RS09730 and ptsH and APECO1_RS13605 | -
D-fructose transport via PEP:Pyr PTS (periplasm) | D-Fructose [periplasm] + Phosphoenolpyruvate [cytosol] → D-Fructose 1-phosphate [cytosol] + Pyruvate [cytosol] | several | - | APECO1_RS12115 and APECO1_RS12125 and ptsH and APECO1_RS13605 | -
L-fucose transport via proton symport (periplasm) | L-Fucose [periplasm] + H+ [periplasm] ⇌ L-Fucose [cytosol] + H+ [cytosol] | several | - | APECO1_RS15885 | -
Fumarate transport via proton symport (3 H) (periplasm) | Fumarate [periplasm] + 3 H+ [periplasm] → Fumarate [cytosol] + 3 H+ [cytosol] | several | - | APECO1_RS24085 or APECO1_RS23595 or APECO1_RS03020 | -
D-glucosamine transport via PEP:Pyr PTS (periplasm) | D-Glucosamine [periplasm] + Phosphoenolpyruvate [cytosol] → D-Glucosamine 6-phosphate [cytosol] + Pyruvate [cytosol] | several | - | APECO1_RS09720 and APECO1_RS09725 and APECO1_RS09730 and ptsH and APECO1_RS13605 | -
D-Glucosamine 6-phosphate transport via phosphate antiport (periplasm) | D-Glucosamine 6-phosphate [periplasm] + 2 Phosphate [cytosol] → D-Glucosamine 6-phosphate [cytosol] + 2 Phosphate [periplasm] | several | - | APECO1_RS20985 | -
Glucose-6-phosphate transport via phosphate antiport (periplasm) | D-Glucose 6-phosphate [periplasm] + 2 Phosphate [cytosol] → D-Glucose 6-phosphate [cytosol] + 2 Phosphate [periplasm] | several | - | APECO1_RS20985 | -
Sn-glycerol-3-phosphoethanolamine transport via ABC system (periplasm) | ATP [cytosol] + Sn-Glycero-3-phosphoethanolamine [periplasm] + H2O [cytosol] → ADP [cytosol] + Sn-Glycero-3-phosphoethanolamine [cytosol] + H+ [cytosol] + Phosphate [cytosol] | several | - | APECO1_RS19750 and APECO1_RS19755 and ugpC and APECO1_RS19745 | -
Sn-glycerol-3-phosphoglycerol transport via ABC system (periplasm) | ATP [cytosol] + Glycerophosphoglycerol [periplasm] + H2O [cytosol] → ADP [cytosol] + Glycerophosphoglycerol [cytosol] + H+ [cytosol] + Phosphate [cytosol] | several | - | APECO1_RS19750 and APECO1_RS19755 and ugpC and APECO1_RS19745 | -
Sn-glycerol-3-phosphocholine transport via ABC system (periplasm) | ATP [cytosol] + Sn-Glycero-3-phosphocholine [periplasm] + H2O [cytosol] → ADP [cytosol] + Sn-Glycero-3-phosphocholine [cytosol] + H+ [cytosol] + Phosphate [cytosol] | several | - | APECO1_RS19750 and APECO1_RS19755 and ugpC and APECO1_RS19745 | -
Sn-glycerol-3-phosphoethanolamine transport via ABC system (periplasm) | ATP [cytosol] + Sn-Glycero-3-phospho-1-inositol [periplasm] + H2O [cytosol] → ADP [cytosol] + Sn-Glycero-3-phospho-1-inositol [cytosol] + H+ [cytosol] + Phosphate [cytosol] | several | - | APECO1_RS19750 and APECO1_RS19755 and ugpC and APECO1_RS19745 | -
D-galactonate transport via proton symport (periplasm) | D-Galactonate [periplasm] + H+ [periplasm] → D-Galactonate [cytosol] + H+ [cytosol] | several | - | APECO1_RS21090 | -
Sn-glycerol-3-phosphoserine transport via ABC system (periplasm) | ATP [cytosol] + Glycerophosphoserine [periplasm] + H2O [cytosol] → ADP [cytosol] + Glycerophosphoserine [cytosol] + H+ [cytosol] + Phosphate [cytosol] | several | - | APECO1_RS19750 and APECO1_RS19755 and ugpC and APECO1_RS19745 | -
D-galactose transport in via proton symport (periplasm) | D-Galactose [periplasm] + H+ [periplasm] → D-Galactose [cytosol] + H+ [cytosol] | several | - | APECO1_RS16680 | -
D-galactarte transport via proton symport, reversible (periplasm) | D-Galactarate [periplasm] + H+ [periplasm] ⇌ D-Galactarate [cytosol] + H+ [cytosol] | several | - | APECO1_RS15820 or APECO1_RS18100 | -
D-glucose transport via ABC system (periplasm) | ATP [cytosol] + D-Glucose [periplasm] + H2O [cytosol] → ADP [cytosol] + D-Glucose [cytosol] + H+ [cytosol] + Phosphate [cytosol] | several | 3.6.3.17 | APECO1_RS12015 and APECO1_RS12020 and APECO1_RS12010 | -
Galactitol transport via PEP:Pyr PTS (periplasm) | Galactitol [periplasm] + Phosphoenolpyruvate [cytosol] → Galactitol 1-phosphate [cytosol] + Pyruvate [cytosol] | several | - | APECO1_RS11730 and APECO1_RS11725 and APECO1_RS11720 and ptsH and APECO1_RS13605 | -
D-galacturonate transport via proton symport, reversible (periplasm) | D-Galacturonate [periplasm] + H+ [periplasm] ⇌ D-Galacturonate [cytosol] + H+ [cytosol] | several | - | APECO1_RS17965 | -
D-galactose transport via ABC system (periplasm) | ATP [cytosol] + D-Galactose [periplasm] + H2O [cytosol] → ADP [cytosol] + D-Galactose [cytosol] + H+ [cytosol] + Phosphate [cytosol] | several | 3.6.3.17 | (APECO1_RS12015 and APECO1_RS12020 and APECO1_RS12010) or (APECO1_RS24580 and APECO1_RS24565 and APECO1_RS24570 and APECO1_RS24575) | -
D-glucose transport via PEP:Pyr PTS (periplasm) | D-Glucose [periplasm] + Phosphoenolpyruvate [cytosol] → D-Glucose 6-phosphate [cytosol] + Pyruvate [cytosol] | several | - | APECO1_RS08655 or APECO1_RS08650 | -
D-glucose transport in via proton symport (periplasm) | D-Glucose [periplasm] + H+ [periplasm] → D-Glucose [cytosol] + H+ [cytosol] | several | - | APECO1_RS16680 | -
D-glucarate transport via proton symport, reversible (periplasm) | D-Glucarate [periplasm] + H+ [periplasm] ⇌ D-Glucarate [cytosol] + H+ [cytosol] | several | - | APECO1_RS18100 or APECO1_RS15820 | -
D-glucuronate transport via proton symport, reversible (periplasm) | D-Glucuronate [periplasm] + H+ [periplasm] ⇌ D-Glucuronate [cytosol] + H+ [cytosol] | several | - | APECO1_RS22310 or APECO1_RS17965 | -
Glycine transport in via proton symport (periplasm) | Glycine [periplasm] + H+ [periplasm] ⇌ Glycine [cytosol] + H+ [cytosol] | several | - | - | -
Glycolate transport via sodium symport (periplasm) | Glycolate [periplasm] + Sodium [periplasm] → Glycolate [cytosol] + Sodium [cytosol] | several | - | APECO1_RS23275 | -
Glycolate transport via proton symport, reversible (periplasm) | Glycolate [periplasm] + H+ [periplasm] ⇌ Glycolate [cytosol] + H+ [cytosol] | several | - | APECO1_RS17265 | -
Glycine transport in via proton symport (periplasm) | Glycine [periplasm] + H+ [periplasm] → Glycine [cytosol] + H+ [cytosol] | several | - | APECO1_RS24485 | -
Glycine transport in via sodium symport (periplasm) | Glycine [periplasm] + Sodium [periplasm] → Glycine [cytosol] + Sodium [cytosol] | several | - | APECO1_RS00040 | -
D-gluconate transport via proton symport, reversible (periplasm) | D-Gluconate [periplasm] + H+ [periplasm] ⇌ D-Gluconate [cytosol] + H+ [cytosol] | several | - | APECO1_3022 or APECO1_RS19535 or APECO1_RS24750 | -
Glycine betaine transport via ABC system (periplasm) | ATP [cytosol] + Glycine betaine [periplasm] + H2O [cytosol] → ADP [cytosol] + Glycine betaine [cytosol] + H+ [cytosol] + Phosphate [cytosol] | several | - | APECO1_RS11910 and APECO1_RS11915 and APECO1_RS11920 and APECO1_RS11925 | -
Glycine betaine transport via proton symport (periplasm) | Glycine betaine [periplasm] + H+ [periplasm] → Glycine betaine [cytosol] + H+ [cytosol] | several | - | APECO1_RS23530 | -
L-glutamate transport via ABC system (periplasm) | ATP [cytosol] + L-Glutamate [periplasm] + H2O [cytosol] → ADP [cytosol] + L-Glutamate [cytosol] + H+ [cytosol] + Phosphate [cytosol] | several | 3.6.3.21 | APECO1_RS03150 and APECO1_RS03145 and APECO1_RS03140 and artP | -
L-glutamate transport via proton symport, reversible (periplasm) | L-Glutamate [periplasm] + H+ [periplasm] ⇌ L-Glutamate [cytosol] + H+ [cytosol] | several | - | APECO1_RS23325 | -
4-aminobutyrate/glutamate antiport (periplasm) | 4-Aminobutanoate [cytosol] + L-Glutamate [periplasm] ⇌ 4-Aminobutanoate [periplasm] + L-Glutamate [cytosol] | several | - | APECO1_RS08225 | -
4-aminobutyrate transport in via proton symport (periplasm) | 4-Aminobutanoate [periplasm] + H+ [periplasm] → 4-Aminobutanoate [cytosol] + H+ [cytosol] | several | - | APECO1_RS15165 | -
Na+/glutamate symport (periplasm) | L-Glutamate [periplasm] + Sodium [periplasm] → L-Glutamate [cytosol] + Sodium [cytosol] | several | - | APECO1_RS20860 | -
Sn-Glycerol 2-phosphate transport via ABC system (periplasm) | ATP [cytosol] + Glycerol 2-phosphate [periplasm] + H2O [cytosol] → ADP [cytosol] + Glycerol 2-phosphate [cytosol] + H+ [cytosol] + Phosphate [cytosol] | several | - | APECO1_RS19750 and APECO1_RS19755 and ugpC and APECO1_RS19745 | -
Glycerol transport via channel (periplasm) | Glycerol [cytosol] ⇌ Glycerol [periplasm] | several | - | APECO1_RS22400 (can also be spontaneous) | -
Guanine transport via diffusion (periplasm) | Guanine [periplasm] ⇌ Guanine [cytosol] | several | - | - | -
L-glutamine transport via ABC system (periplasm) | ATP [cytosol] + L-Glutamine [periplasm] + H2O [cytosol] → ADP [cytosol] + L-Glutamine [cytosol] + H+ [cytosol] + Phosphate [cytosol] | several | 3.6.3.21 | APECO1_RS03935 and APECO1_RS03930 and glnQ | -
Glyceraldehyde facilitated diffusion (periplasm) | D-Glyceraldehyde [periplasm] ⇌ D-Glyceraldehyde [cytosol] | several | - | APECO1_RS22400 | -
Sn-Glycerol 3-phosphate transport via ABC system (periplasm) | ATP [cytosol] + Glycerol 3-phosphate [periplasm] + H2O [cytosol] → ADP [cytosol] + Glycerol 3-phosphate [cytosol] + H+ [cytosol] + Phosphate [cytosol] | several | 3.6.3.20 | APECO1_RS19750 and APECO1_RS19755 and ugpC and APECO1_RS19745 | -
D-glycerate transport via proton symport, reversible (periplasm) | (R)-Glycerate [periplasm] + H+ [periplasm] ⇌ (R)-Glycerate [cytosol] + H+ [cytosol] | several | - | APECO1_RS15820 or APECO1_RS18100 | -
Glycerol-3-phosphate : phosphate antiporter (periplasm) | Glycerol 3-phosphate [periplasm] + Phosphate [cytosol] → Glycerol 3-phosphate [cytosol] + Phosphate [periplasm] | several | - | APECO1_RS12490 | -
H2s transport (periplasm) | Hydrogen sulfide [cytosol] → Hydrogen sulfide [periplasm] | several | - | none (spontaneous) | -
Hydrogen transport diffusion (periplasm) | Hydrogen [periplasm] ⇌ Hydrogen [cytosol] | several | - | none (spontaneous) | -
Hypoxanthine transport (periplasm) | Hypoxanthine [periplasm] ⇌ Hypoxanthine [cytosol] | several | - | - | -
Guanine transport in via proton symport (periplasm) | Guanine [periplasm] + H+ [periplasm] → Guanine [cytosol] + H+ [cytosol] | several | - | APECO1_RS20865 | -
Hexanoate transport via proton symport, reversible (periplasm) | H+ [periplasm] + Hexanoate (n-C6:0) [periplasm] ⇌ H+ [cytosol] + Hexanoate (n-C6:0) [cytosol] | several | - | APECO1_RS12410 | -
Guanosine transport in via proton symport (periplasm) | Guanosine [periplasm] + H+ [periplasm] → Guanosine [cytosol] + H+ [cytosol] | several | - | APECO1_RS16790 | -
L-idonate transport via proton symport, reversible (periplasm) | H+ [periplasm] + L-Idonate [periplasm] ⇌ H+ [cytosol] + L-Idonate [cytosol] | several | 3.6.3 | APECO1_RS24750 | -
Inosine transport in via proton symport (periplasm) | H+ [periplasm] + Inosine [periplasm] → H+ [cytosol] + Inosine [cytosol] | several | - | APECO1_RS16790 | -
Inosine transport in via proton symport (periplasm) | H+ [periplasm] + Inosine [periplasm] ⇌ H+ [cytosol] + Inosine [cytosol] | several | - | APECO1_RS13550 | -
L-isoleucine transport via ABC system (periplasm) | ATP [cytosol] + H2O [cytosol] + L-Isoleucine [periplasm] → ADP [cytosol] + H+ [cytosol] + L-Isoleucine [cytosol] + Phosphate [cytosol] | several | - | livF and APECO1_RS19770 and APECO1_RS19780 and APECO1_RS19800 and APECO1_RS19775 | -
L-isoleucine reversible transport via proton symport (periplasm) | H+ [periplasm] + L-Isoleucine [periplasm] ⇌ H+ [cytosol] + L-Isoleucine [cytosol] | several | - | APECO1_RS02040 | -
Isethionate transport via ABC system (periplasm) | ATP [cytosol] + H2O [cytosol] + Isethionic acid [periplasm] → ADP [cytosol] + H+ [cytosol] + Isethionic acid [cytosol] + Phosphate [cytosol] | several | - | (APECO1_RS01875 and tauB and APECO1_RS01885) or (APECO1_RS04795 and APECO1_RS04780 and ssuC) | -
KDO(2)-lipid IV A transport via ABC system (periplasm) | ATP [cytosol] + H2O [cytosol] + KDO(2)-lipid IV(A) [cytosol] → ADP [cytosol] + H+ [cytosol] + KDO(2)-lipid IV(A) [periplasm] + Phosphate [cytosol] | several | - | APECO1_RS04680 | -
L-histidine transport via ABC system (periplasm) | ATP [cytosol] + H2O [cytosol] + L-Histidine [periplasm] → ADP [cytosol] + H+ [cytosol] + L-Histidine [cytosol] + Phosphate [cytosol] | several | 3.6.3.21 | APECO1_RS12830 and APECO1_RS12820 and APECO1_RS12815 and APECO1_RS12825 | -
L-histidine reversible transport via proton symport (periplasm) | H+ [periplasm] + L-Histidine [periplasm] ⇌ H+ [cytosol] + L-Histidine [cytosol] | several | - | APECO1_RS00595 | -
L-homoserineserine efflux via proton symport | H+ [periplasm] + L-Homoserine [cytosol] → H+ [cytosol] + L-Homoserine [periplasm] | several | - | APECO1_RS03950 or rhtB | -
Indole transport via proton symport, reversible (periplasm) | H+ [periplasm] + Indole [periplasm] ⇌ H+ [cytosol] + Indole [cytosol] | several | - | APECO1_RS18250 | -
Na+/myo-inositol symporter (periplasm) | Myo-Inositol [periplasm] + Sodium [periplasm] → Myo-Inositol [cytosol] + Sodium [cytosol] | several | - | APECO1_RS21045 | -
Lipoate transport via proton symport (periplasm) | H+ [periplasm] + Lipoate [periplasm] → H+ [cytosol] + Lipoate [cytosol] | several | - | - | -
L-lactate reversible transport via proton symport (periplasm) | H+ [periplasm] + L-Lactate [periplasm] ⇌ H+ [cytosol] + L-Lactate [cytosol] | several | - | APECO1_RS17265 | -
L-leucine reversible transport via proton symport (periplasm) | H+ [periplasm] + L-Leucine [periplasm] ⇌ H+ [cytosol] + L-Leucine [cytosol] | several | - | APECO1_RS02040 | -
L-alanyl-L-glutamate transport in via proton symport (periplasm) | L-alanine-L-glutamate [periplasm] + H+ [periplasm] → L-alanine-L-glutamate [cytosol] + H+ [cytosol] | several | - | APECO1_RS08775 or tppB or APECO1_RS23640 or APECO1_RS03420 | -
L-alanyl-D-glutamate transport in via proton symport (periplasm) | L-alanine-D-glutamate [periplasm] + H+ [periplasm] → L-alanine-D-glutamate [cytosol] + H+ [cytosol] | several | - | APECO1_RS08775 or tppB or APECO1_RS23640 or APECO1_RS03420 | -